Reaction: L-Serine + Acetyl-CoA <-> Coenzyme A + O-Acetyl-L-serine (SABIO-RK)

Arabidopsis thaliana: serine O-acetyltransferase (EC 2.3.1.30).
  L-Serine + Acetyl-CoA => Coenzyme A + O-Acetyl-L-serine; rate law Michaelis-Menten; recombinant; pH 7.5, 25 °C; specific enz. activity 0.01167 mol s^-1 g^-1, kcat/Km(Acetyl-CoA) 3.63e+05 ± 1.1e+04 M^-1 s^-1, kcat 330 ± 10 s^-1, concentration(L-Serine) 0.01 M, Km(Acetyl-CoA) 0.00091 ± 5e-05 M, concentration(Acetyl-CoA) 0 to 0.005 M
  Acetyl-CoA + L-Serine => Coenzyme A + O-Acetyl-L-serine; rate law Hill Cooperativity; recombinant; pH 7.5, 25 °C; kcat/Km(L-Serine) 2.12e+05 ± 2e+04 M^-1 s^-1, Km(L-Serine) 0.001 ± 3e-05 M, concentration(L-Serine) 0 to 0.02 M, concentration(Acetyl-CoA) 0.002 M, Hill coefficient(L-Serine) 2.02 ± 0.12, kcat 212 ± 20 s^-1
  Acetyl-CoA + L-Serine => O-Acetyl-L-serine + Coenzyme A; rate law Hill Cooperativity; recombinant; pH 7.5, 25 °C; Hill coefficient(Acetyl-CoA) 1.6 ± 0.1, concentration(L-Serine) 0.01 M, kcat/Km(Acetyl-CoA) 4.94e+05 ± 2.6e+04 M^-1 s^-1, Km(Acetyl-CoA) 0.00038 ± 8e-05 M, concentration(Acetyl-CoA) 0 to 0.005 M, kcat 212 ± 20 s^-1
  L-Serine + Acetyl-CoA => Coenzyme A + O-Acetyl-L-serine; rate law Hill Cooperativity; recombinant; pH 7.5, 25 °C; concentration(L-Serine) 0 to 0.02 M, Hill coefficient(L-Serine) 1.3 ± 0.08, concentration(Acetyl-CoA) 0.001 M, kcat 108.6 ± 8.4 s^-1, kcat/Km(L-Serine) 7.9e+04 ± 6000 M^-1 s^-1, Km(L-Serine) 0.00138 ± 0.00014 M
  L-Serine + Acetyl-CoA => Coenzyme A + O-Acetyl-L-serine; rate law Hill Cooperativity; recombinant; pH 7.5, 25 °C; concentration(Acetyl-CoA) 0 to 0.005 M, concentration(L-Serine) 0.01 M, Km(Acetyl-CoA) 0.0003 ± 2e-05 M, Hill coefficient(Acetyl-CoA) 1.5 ± 0.1, kcat/Km(Acetyl-CoA) 3.6e+05 ± 3e+04 M^-1 s^-1, kcat 108.6 ± 8.4 s^-1
  L-Serine + Acetyl-CoA => O-Acetyl-L-serine + Coenzyme A; rate law Noncompetitive inhibition; recombinant; pH 8, 30 °C; concentration(L-Cysteine) 0 to 0.0001 M, Ki(L-Cysteine) 1.73e-05 M, concentration(Acetyl-CoA) 0.001 M, concentration(L-Serine) 0 to 0.01 M
Arabidopsis thaliana: serine O-acetyltransferase (EC 2.3.1.30), SAT3 (Q39218). Source: Isoform-dependent differences in feedback regulation and subcellular localization of serine acetyltransferase involved in cysteine biosynthesis from Arabidopsis thaliana (PMID 9830017).
  L-Serine + Acetyl-CoA => Coenzyme A + O-Acetyl-L-serine; tissue leaf; recombinant; pH 8, 37 °C; Km(Acetyl-CoA) 2e-05 M, Km(L-Serine) 0.00168 M
Arabidopsis thaliana: serine O-acetyltransferase (EC 2.3.1.30), SAT5 (Q42538). Source: Isoform-dependent differences in feedback regulation and subcellular localization of serine acetyltransferase involved in cysteine biosynthesis from Arabidopsis thaliana (PMID 9830017).
  L-Serine + Acetyl-CoA => O-Acetyl-L-serine + Coenzyme A; tissue leaf; recombinant; pH 8, 37 °C; Km(L-Serine) 0.00271 M, Km(Acetyl-CoA) 0.00028 M
  L-Serine + Acetyl-CoA => Coenzyme A + O-Acetyl-L-serine; tissue leaf; inhibited by L-Cysteine; rate law Competitive inhibition; recombinant; pH 8, 37 °C; concentration(L-Cysteine) 0 to 0.0001 M, Ki(L-Cysteine) 7.4e-06 M
  Acetyl-CoA + L-Serine => Coenzyme A + O-Acetyl-L-serine; tissue leaf; inhibited by L-Cysteine; rate law Noncompetitive inhibition; recombinant; pH 8, 37 °C; Ki(L-Cysteine) 1.08e-05 M, concentration(L-Cysteine) 0 to 0.0001 M
  L-Serine + Acetyl-CoA => O-Acetyl-L-serine + Coenzyme A; tissue leaf; inhibited by L-Cysteine
Arabidopsis thaliana: serine O-acetyltransferase (EC 2.3.1.30), SAT1 (Q42588). Source: Interactions between serine acetyltransferase and O-acetylserine (thiol) lyase in higher plants--structural and kinetic properties of the free and bound enzymes (PMID 9692924).
  L-Serine + Acetyl-CoA => Coenzyme A + O-Acetyl-L-serine; rate law Michaelis-Menten; recombinant; pH 7.5, 25 °C; concentration(Acetyl-CoA) 0.002 M, kcat/Km(L-Serine) 1.16e+05 ± 4000 M^-1 s^-1, specific enz. activity 0.01167 mol s^-1 g^-1, Km(L-Serine) 0.00284 ± 0.00022 M, concentration(L-Serine) 0 to 0.02 M, kcat 330 ± 10 s^-1
Arabidopsis thaliana: serine O-acetyltransferase (EC 2.3.1.30), SAT1 (Q42588). Source: Isoform-dependent differences in feedback regulation and subcellular localization of serine acetyltransferase involved in cysteine biosynthesis from Arabidopsis thaliana (PMID 9830017).
  L-Serine + Acetyl-CoA => O-Acetyl-L-serine + Coenzyme A; tissue leaf; recombinant; pH 8, 37 °C; Km(L-Serine) 0.00164 M, Km(Acetyl-CoA) 0.00016 M
Arabidopsis thaliana: serine O-acetyltransferase (EC 2.3.1.30), SAT2 (Q8S895). Source: Characterization and expression analysis of a serine acetyltransferase gene family involved in a key step of the sulfur assimilation pathway in Arabidopsis (PMID 15579666).
  Acetyl-CoA + L-Serine => O-Acetyl-L-serine + Coenzyme A; recombinant; pH 8, 30 °C; Km(Acetyl-CoA) 0.0245 M, Km(L-Serine) 0.1214 M
Arabidopsis thaliana: serine O-acetyltransferase (EC 2.3.1.30), SAT4 (Q8W2B8). Source: Characterization and expression analysis of a serine acetyltransferase gene family involved in a key step of the sulfur assimilation pathway in Arabidopsis (PMID 15579666).
  L-Serine + Acetyl-CoA => O-Acetyl-L-serine + Coenzyme A; recombinant; pH 8, 30 °C; Km(Acetyl-CoA) 0.0451 M, Km(L-Serine) 0.0395 M
  L-Serine + Acetyl-CoA => Coenzyme A + O-Acetyl-L-serine; inhibited by L-Cysteine; rate law Competitive inhibition; recombinant; pH 8, 30 °C; concentration(L-Cysteine) 0 to 0.0001 M, concentration(L-Serine) 0.01 M, concentration(Acetyl-CoA) 0 to 0.001 M, Ki(L-Cysteine) 2.5e-06 M
  Acetyl-CoA + L-Serine => O-Acetyl-L-serine + Coenzyme A; inhibited by L-Cysteine
Escherichia coli: serine O-acetyltransferase (EC 2.3.1.30).
  L-Serine + Acetyl-CoA => O-Acetyl-L-serine + Coenzyme A; rate law Sequential Bi Bi; pH 7.5, 25 °C; unknown(Acetyl-CoA) 4.5e-07 ± 6e-08 M s, Km(L-Serine) 0.00117 M, Km(Acetyl-CoA) 0.0002 M, concentration(L-Serine) 0 to 0.004 M, concentration(Acetyl-CoA) 4e-05 to 0.0006 M, concentration(unknown compound) 1.7e-09 M, unknown(L-Serine) 2.75e-06 ± 1.8e-07 M s, unknown 3.35e-10 ± 6.5e-11 M^2 s, unknown 0.00235 ± 0.00011 s, kcat 427 s^-1
Escherichia coli: serine O-acetyltransferase (EC 2.3.1.30). Source: Serine acetyltransferase of Escherichia coli: substrate specificity and feedback control by cysteine (PMID 12940772).
  Acetyl-CoA + L-Serine => Coenzyme A + O-Acetyl-L-serine; inhibited by Cysteine; rate law Competitive inhibition; pH 7.5, 25 °C; Ki(Cysteine) 7.5e-07 M, concentration(L-Serine) 0.003 M, concentration(unknown compound) 1.28e-08 M, concentration(Acetyl-CoA) 0.025 to 0.125 M, concentration(Cysteine) 0 to 3e-06 M
  Acetyl-CoA + L-Serine => O-Acetyl-L-serine + Coenzyme A; inhibited by Cysteine; rate law Mixed inhibition; pH 7.5, 25 °C; concentration(L-Serine) 0.00025 to 0.00475 M, concentration(Acetyl-CoA) 6e-05 M, concentration(Cysteine) 0 to 3e-06 M, Ki(Cysteine) 7.5e-07 M, concentration(unknown compound) 5.66e-09 M
Escherichia coli: serine O-acetyltransferase (EC 2.3.1.30), cysE (P0A9D4). Source: Effects of bienzyme complex formation of cysteine synthetase from escherichia coli on some properties and kinetics (PMID 10993149).
  L-Serine + Acetyl-CoA => Coenzyme A + O-Acetyl-L-serine; inhibited by L-Cysteine; rate law Ping Pong Bi Bi with mixed inhibition; pH 7.5, 25 °C; concentration(O-Acetyl-L-serine) 0.004 to 0.1 M, concentration(L-Cysteine) 2e-07 to 0.00015 M, Ki(Acetyl-CoA) 0.001 M, Km(Acetyl-CoA) 0.00058 M, Ki(O-Acetyl-L-serine) 0.045 M, concentration(L-Serine) 0.0005 to 0.015 M, Km(O-Acetyl-L-serine) 0.0073 M, kcat 1100 s^-1, Keq 23, concentration(Coenzyme A) 0.0005 to 0.01 M, Km(L-Serine) 0.0019 M, Ki(L-Cysteine) 1.5e-06 M, concentration(unknown compound) 6e-10 to 1.3e-09 M, Ki(L-Cysteine) 8.5e-07 M, concentration(Acetyl-CoA) 0.00015 to 0.001 M, Ki(Coenzyme A) 0.0015 M, kcat 2480 s^-1, Km(Coenzyme A) 0.00069 M
  L-Serine + Acetyl-CoA => O-Acetyl-L-serine + Coenzyme A; inhibited by L-Cysteine; rate law Ping Pong Bi Bi with mixed inhibition; pH 7.5, 25 °C; concentration(Acetyl-CoA) 0.00015 to 0.001 M, Ki(Acetyl-CoA) 0.0008 M, Ki(O-Acetyl-L-serine) 0.048 M, Ki(Coenzyme A) 0.0011 M, Km(L-Serine) 0.0023 M, kcat 2480 s^-1, concentration(L-Serine) 0.0005 to 0.015 M, Ki(L-Cysteine) 4.5e-07 M, Km(Acetyl-CoA) 0.00051 M, concentration(O-Acetyl-L-serine) 0.004 to 0.1 M, concentration(L-Cysteine) 2e-07 to 0.00015 M, Ki(L-Cysteine) 5.6e-07 M, concentration(unknown compound) 6e-10 to 1.3e-09 M, concentration(Coenzyme A) 0.0005 to 0.01 M
  Acetyl-CoA + L-Serine => O-Acetyl-L-serine + Coenzyme A; inhibited by L-Cysteine
  Acetyl-CoA + L-Serine => Coenzyme A + O-Acetyl-L-serine; inhibited by L-Cysteine; rate law Ping Pong Bi Bi with mixed inhibition; pH 7.5, 25 °C; kcat 2480 s^-1, concentration(unknown compound) 6e-10 to 1.3e-09 M, Km(L-Serine) 0.0019 M, concentration(L-Serine) 0.0005 to 0.015 M, concentration(L-Cysteine) 2e-07 to 0.00015 M, Ki(O-Acetyl-L-serine) 0.045 M, concentration(Coenzyme A) 0.0005 to 0.01 M, Km(Acetyl-CoA) 0.00058 M, concentration(Acetyl-CoA) 0.00015 to 0.001 M, concentration(O-Acetyl-L-serine) 0.004 to 0.1 M, Ki(Coenzyme A) 0.0015 M, Ki(L-Cysteine) 1.5e-06 M, Ki(Acetyl-CoA) 0.001 M, Ki(L-Cysteine) 8.5e-07 M
  Acetyl-CoA + L-Serine => Coenzyme A + O-Acetyl-L-serine; inhibited by L-Cysteine; rate law Ping Pong Bi Bi with mixed inhibition; pH 7.5, 25 °C; Ki(O-Acetyl-L-serine) 0.048 M, Km(L-Serine) 0.0023 M, Ki(L-Cysteine) 4.5e-07 M, concentration(O-Acetyl-L-serine) 0.004 to 0.1 M, concentration(Acetyl-CoA) 0.00015 to 0.001 M, concentration(L-Serine) 0.0005 to 0.015 M, Km(Acetyl-CoA) 0.00051 M, Ki(L-Cysteine) 5.6e-07 M, Ki(Acetyl-CoA) 0.0008 M, concentration(Coenzyme A) 0.0005 to 0.01 M, concentration(unknown compound) 6e-10 to 1.3e-09 M, kcat 2480 s^-1, Ki(Coenzyme A) 0.0011 M, concentration(L-Cysteine) 2e-07 to 0.00015 M
  L-Serine + Acetyl-CoA => Coenzyme A + O-Acetyl-L-serine; inhibited by L-Cysteine
  O-Acetyl-L-serine + Coenzyme A => Acetyl-CoA + L-Serine; rate law Ping Pong Bi Bi; pH 7.5, 25 °C; kcat 1100 s^-1, concentration(unknown compound) 6e-10 to 1.3e-09 M, concentration(O-Acetyl-L-serine) 0.004 to 0.1 M, concentration(Coenzyme A) 0.0005 to 0.01 M, Km(O-Acetyl-L-serine) 0.0073 M, Km(Coenzyme A) 0.00069 M
  Coenzyme A + O-Acetyl-L-serine => Acetyl-CoA + L-Serine
Escherichia coli: serine O-acetyltransferase (EC 2.3.1.30), cysE (P0A9D6), cysE (P0A9D4), cysE (P0A9D5). Source: The Enzymic synthesis of L-Cysteine in Escherichia coli and Salmonella typhimurium (PMID 5332668).
  Acetyl-CoA + L-Serine => Coenzyme A + O-Acetyl-L-serine; inhibited by L-Cysteine; rate law Competitive inhibition; pH 7.6, 25 °C; Ki(L-Cysteine) 4e-07 M, concentration(Acetyl-CoA) 0 to 0.00017 M, concentration(L-Cysteine) 1.1e-06 M
  L-Serine + Acetyl-CoA => Coenzyme A + O-Acetyl-L-serine; rate law Michaelis-Menten; pH 7.6, 25 °C; concentration(Acetyl-CoA) 0 to 0.0002 M, concentration(L-Serine) 0.001 M, Km(Acetyl-CoA) 0.00011 M
  Acetyl-CoA + L-Serine => Coenzyme A + O-Acetyl-L-serine; rate law Michaelis-Menten; pH 7.6, 25 °C; Km(L-Serine) 0.00056 M, concentration(Acetyl-CoA) 0.0001 M, concentration(L-Serine) 0 to 0.008 M
Escherichia coli: serine O-acetyltransferase (EC 2.3.1.30), cysE (P0A9D6), cysE (P0A9D5), cysE (P0A9D4). Source: Random-order ternary complex reaction mechanism of serine acetyltransferase from Escherichia coli (PMID 12627979).
  Coenzyme A + O-Acetyl-L-serine => Acetyl-CoA + L-Serine; rate law Sequential Bi Bi; pH 7.5, 25 °C; unknown(O-Acetyl-L-serine) 0.000424 ± 7.2e-05 M s, concentration(O-Acetyl-L-serine) 0.002 to 0.015 M, kcat 16.9 s^-1, concentration(Coenzyme A) 2e-05 to 0.00025 M, Km(O-Acetyl-L-serine) 0.00715 M, unknown 0.0593 ± 0.0081 s, concentration(unknown compound) 2.57e-08 M, unknown(Coenzyme A) 4.76e-06 ± 9.5e-07 M s, unknown 6.05e-08 ± 7.5e-10 M^2 s, Km(Coenzyme A) 8e-05 M
Haemophilus influenzae: serine O-acetyltransferase (EC 2.3.1.30), cysE (P43886). Source: Kinetic mechanism of the serine acetyltransferase from Haemophilus influenzae (PMID 15313214).
  Acetyl-CoA + L-Serine => O-Acetyl-L-serine + Coenzyme A; inhibited by Glycine; rate law Competitive inhibition; pH 7.5, 25 °C; concentration(L-Serine) 0 to 0.003 M, concentration(Acetyl-CoA) 0.0008 M, Ki(Glycine) 0.01 M
  L-Serine + Acetyl-CoA => O-Acetyl-L-serine + Coenzyme A; inhibited by Glycine; rate law Uncompetitive inhibition; pH 7.5, 25 °C; concentration(Acetyl-CoA) 0 to 0.0008 M, concentration(L-Serine) 0.003 M, Ki(Glycine) 0.025 ± 0.005 M
  O-Acetyl-L-serine + Coenzyme A => Acetyl-CoA + L-Serine; inhibited by desulfo-CoA; rate law Competitive inhibition; pH 6.5, 25 °C; concentration(O-Acetyl-L-serine) 0.08 M, Ki(desulfo-CoA) 0.0051 ± 0.0009 M, concentration(Coenzyme A) 0 to 0.0015 M
  Coenzyme A + O-Acetyl-L-serine => L-Serine + Acetyl-CoA; inhibited by Cysteine; rate law Competitive inhibition; pH 6.5, 25 °C; Ki(Cysteine) 4.2e-05 ± 9e-06 M, concentration(O-Acetyl-L-serine) 0.08 M, concentration(Coenzyme A) 0 to 0.0015 M
  Coenzyme A + O-Acetyl-L-serine => L-Serine + Acetyl-CoA; inhibited by Cysteine; rate law Competitive inhibition; pH 6.5, 25 °C; Ki(Cysteine) 4.6e-05 ± 1.4e-05 M, concentration(Coenzyme A) 0.0015 M, concentration(O-Acetyl-L-serine) 0 to 0.08 M
  O-Acetyl-L-serine + Coenzyme A => L-Serine + Acetyl-CoA; inhibited by desulfo-CoA; rate law Noncompetitive inhibition; pH 6.5, 25 °C; concentration(O-Acetyl-L-serine) 0 to 0.08 M, Ki(desulfo-CoA) 0.006 ± 0.004 M, concentration(Coenzyme A) 0.0015 M, Ki(desulfo-CoA) 0.0029 ± 0.0009 M
  Coenzyme A + O-Acetyl-L-serine => L-Serine + Acetyl-CoA; inhibited by S-Methyl-L-cysteine; rate law Uncompetitive inhibition; pH 6.5, 25 °C; concentration(Coenzyme A) 0 to 0.0015 M, concentration(O-Acetyl-L-serine) 0.08 M, Ki(S-Methyl-L-cysteine) 0.013 ± 0.005 M
  Coenzyme A + O-Acetyl-L-serine => Acetyl-CoA + L-Serine; inhibited by S-Methyl-L-cysteine; rate law Competitive inhibition; pH 6.5, 25 °C; Ki(S-Methyl-L-cysteine) 0.01 ± 0.002 M, concentration(Coenzyme A) 0.0015 M, concentration(O-Acetyl-L-serine) 0 to 0.08 M
  O-Acetyl-L-serine + Coenzyme A => L-Serine + Acetyl-CoA; rate law Noncompetitive product inhibition; pH 6.5, 25 °C; Ki(L-Serine) 0.03 ± 0.014 M, Ki(L-Serine) 0.024 ± 0.019 M, concentration(Coenzyme A) 0 to 0.0015 M, concentration(O-Acetyl-L-serine) 0.08 M
  Coenzyme A + O-Acetyl-L-serine => Acetyl-CoA + L-Serine; rate law Noncompetitive product inhibition; pH 6.5, 25 °C; Ki(L-Serine) 0.018 ± 0.012 M, Ki(L-Serine) 0.068 ± 0.066 M, concentration(Coenzyme A) 0.0015 M, concentration(O-Acetyl-L-serine) 0 to 0.08 M
  L-Serine + Acetyl-CoA => O-Acetyl-L-serine + Coenzyme A; inhibited by Cysteine; rate law Competitive inhibition; pH 6.5, 25 °C; Ki(Cysteine) 1e-05 ± 5e-06 M, concentration(L-Serine) 0 to 0.003 M, concentration(Acetyl-CoA) 0.0008 M
  L-Serine + Acetyl-CoA => O-Acetyl-L-serine + Coenzyme A; inhibited by Cysteine; rate law Competitive inhibition; pH 6.5, 25 °C; concentration(Acetyl-CoA) 0 to 0.0008 M, Ki(Cysteine) 5e-05 ± 1e-05 M, concentration(L-Serine) 0.003 M
  Acetyl-CoA + L-Serine => O-Acetyl-L-serine + Coenzyme A; inhibited by desulfo-CoA; rate law Competitive inhibition; pH 6.5, 25 °C; concentration(L-Serine) 0 to 0.003 M, Ki(desulfo-CoA) 0.0046 ± 0.0003 M, concentration(Acetyl-CoA) 0.0008 M
  L-Serine + Acetyl-CoA => Coenzyme A + O-Acetyl-L-serine; inhibited by desulfo-CoA; rate law Competitive inhibition; pH 6.5, 25 °C; concentration(Acetyl-CoA) 0 to 0.0008 M, Ki(desulfo-CoA) 0.0014 ± 0.0003 M, concentration(L-Serine) 0.003 M
  L-Serine + Acetyl-CoA => O-Acetyl-L-serine + Coenzyme A; inhibited by Glycine; rate law Competitive inhibition; pH 6.5, 25 °C; concentration(Acetyl-CoA) 0.0008 M, Ki(Glycine) 0.2 ± 0.03 M, concentration(L-Serine) 0 to 0.003 M
  Acetyl-CoA + L-Serine => O-Acetyl-L-serine + Coenzyme A; inhibited by Glycine; rate law Uncompetitive inhibition; pH 6.5, 25 °C; concentration(L-Serine) 0.003 M, Ki(Glycine) 0.05 ± 0.01 M, concentration(Acetyl-CoA) 0 to 0.0008 M
  L-Serine + Acetyl-CoA => O-Acetyl-L-serine + Coenzyme A; rate law Uncompetitive product inhibition; pH 6.5, 25 °C; concentration(Acetyl-CoA) 0.0008 M, Ki(O-Acetyl-L-serine) 0.06 ± 0.01 M, concentration(L-Serine) 0 to 0.003 M
  L-Serine + Acetyl-CoA => Coenzyme A + O-Acetyl-L-serine; rate law Noncompetitive product inhibition; pH 6.5, 25 °C; concentration(L-Serine) 0.003 M, Ki(O-Acetyl-L-serine) 0.55 ± 0.1 M, concentration(Acetyl-CoA) 0 to 0.0008 M, Ki(O-Acetyl-L-serine) 0.1 ± 0.02 M
  Coenzyme A + O-Acetyl-L-serine => Acetyl-CoA + L-Serine; rate law Sequential; pH 6.5, 25 °C; kcat 300 ± 30 s^-1, Ki(Coenzyme A) 0.00055 ± 5e-05 M, kcat/Km(Coenzyme A) 1.2e+04 ± 1000 M^-1 s^-1, Vmax/Km(O-Acetyl-L-serine) 2.8e+05 ± 1.7e+05 M^-1 s^-1, Km(Coenzyme A) 0.00102 ± 3e-05 M, Km(O-Acetyl-L-serine) 0.024 ± 0.014 M
  L-Serine + Acetyl-CoA => O-Acetyl-L-serine + Coenzyme A; rate law Ordered Bi Bi; pH 6.5, 25 °C; concentration(L-Serine) 0.001 to 0.01 M, Ki(Acetyl-CoA) 0.0004 ± 0.0001 M, concentration(Acetyl-CoA) 0.0002 to 0.002 M, kcat/Km(L-Serine) 8.5e+04 ± 2.3e+04 M^-1 s^-1, kcat 1080 ± 170 s^-1, Km(L-Serine) 0.013 ± 0.003 M
  L-Serine + Acetyl-CoA => Coenzyme A + O-Acetyl-L-serine; rate law Ordered Bi Bi; concentration(Acetyl-CoA) 0.0002 to 0.002 M, concentration(L-Serine) 0.001 to 0.01 M, kcat/Km(L-Serine) 4.7e+05 ± 4000 M^-1 s^-1, Ki(Acetyl-CoA) 0.0007 ± 0.0001 M, kcat 2200 ± 80 s^-1, Km(L-Serine) 0.0047 ± 0.0004 M
  L-Serine + Acetyl-CoA => O-Acetyl-L-serine + Coenzyme A; rate law Ordered Bi Bi; kcat/Km(L-Serine) 5.59e+04 ± 500 M^-1 s^-1, Ki(Acetyl-CoA) 0.0007 ± 0.0001 M, Km(L-Serine) 0.0234 ± 0.004 M, concentration(Acetyl-CoA) 0.0002 to 0.002 M, concentration(L-Serine) 0.001 to 0.01 M, kcat 1350 ± 250 s^-1
Haemophilus influenzae: serine O-acetyltransferase (EC 2.3.1.30), cysE (P43886). Source: Chemical mechanism of the serine acetyltransferase from Haemophilus influenzae (PMID 15581365).
  L-Serine + Acetyl-CoA => O-Acetyl-L-serine + Coenzyme A; rate law Michaelis-Menten (pH-dependent); pH 5.5, 25 °C; pH 5.5 to 10, kcat 3300 ± 350 s^-1, pKa 6.8 ± 0.2, pKa 7.2 ± 0.2, concentration(Acetyl-CoA) 0.005 M, kcat/Km(L-Serine) 9.6e+05 ± 4e+04 M^-1 s^-1
  L-Serine + Acetyl-CoA => O-Acetyl-L-serine + Coenzyme A; inhibited by Glycine; rate law Competitive inhibition; pH 6, 25 °C; concentration(Acetyl-CoA) 0.005 M, Ki(Glycine) 0.036 M
  Acetyl-CoA + L-Serine => Coenzyme A + O-Acetyl-L-serine; inhibited by Glycine; rate law Competitive inhibition; pH 8, 25 °C; concentration(Acetyl-CoA) 0.005 M, Ki(Glycine) 0.055 M
  L-Serine + Acetyl-CoA => O-Acetyl-L-serine + Coenzyme A; rate law Michaelis-Menten (pH-dependent); pH 5.5, 25 °C; pH 5.5 to 10, pKa 6.8 ± 0.2, kcat 3300 ± 350 s^-1, kcat/Km(Acetyl-CoA) 3.3e+06 M^-1 s^-1, concentration(L-Serine) 0.005 M, pKa 6
  O-Acetyl-L-serine + Coenzyme A => L-Serine + Acetyl-CoA; rate law Michaelis-Menten (pH-dependent); pH 5.5, 25 °C; pH 5.5 to 8, kcat/Km(O-Acetyl-L-serine) 2.1e+04 ± 5000 M^-1 s^-1, pKa 6.1 ± 0.1, pKa 7 ± 0.2, concentration(Coenzyme A) 0.005 M, kcat 420 ± 50 s^-1
  Coenzyme A + O-Acetyl-L-serine => L-Serine + Acetyl-CoA; rate law Michaelis-Menten (pH-dependent); pH 5.5, 25 °C; concentration(O-Acetyl-L-serine) 0.005 M, kcat/Km(Coenzyme A) 4.2e+05 ± 7e+04 M^-1 s^-1, pKa 6.4 ± 0.2, kcat 420 ± 50 s^-1, pH 5.5 to 8, pKa 6.1 ± 0.1
Schizosaccharomyces pombe: Acyltransferases (EC 2.3.1), cys2 (Q10341). Source: Parallel evolution of non- homologous isofunctional enzymes in methionine biosynthesis (PMID 28581482).
  L-Serine + Acetyl-CoA => O-Acetyl-L-serine + Coenzyme A; recombinant; 25 °C; Km(Acetyl-CoA) 4.5e-05 ± 8e-06 M, kcat 0.2 ± 0.01 s^-1, kcat/Km(Acetyl-CoA) 4400 M^-1 s^-1, concentration(L-Serine) 0.006 M
Trypanosoma cruzi: serine O-acetyltransferase (EC 2.3.1.30), SAT (Q9BKB1). Source: Characterization of transsulfuration and cysteine biosynthetic pathways in the protozoan hemoflagellate, Trypanosoma cruzi. Isolation and molecular characterization of cystathionine beta-synthase and serine acetyltransferase from Trypanosoma (PMID 11106665).
  Acetyl-CoA + L-Serine => Coenzyme A + O-Acetyl-L-serine; tissue epimastigote; rate law Michaelis-Menten; recombinant; pH 8, 25 °C; concentration(L-Serine) 0.0002 to 0.01 M, Km(L-Serine) 0.00024 ± 0.0001 M, concentration(Acetyl-CoA) 0.0001 M
  Acetyl-CoA + L-Serine => O-Acetyl-L-serine + Coenzyme A; tissue epimastigote; rate law Michaelis-Menten; recombinant; pH 8, 25 °C; concentration(Acetyl-CoA) 6e-05 to 0.0002 M, Km(Acetyl-CoA) 0.00092 ± 0.0003 M, concentration(L-Serine) 0.01 M
  L-Serine + Acetyl-CoA => Coenzyme A + O-Acetyl-L-serine; tissue epimastigote; inhibited by L-Cysteine; rate law Competitive inhibition; recombinant; pH 8, 25 °C; concentration(L-Serine) 0.0002 to 0.01 M, concentration(L-Cysteine) 0 to 0.0001 M, concentration(Acetyl-CoA) 0.0001 M, Km(L-Serine) 0.00024 ± 0.0001 M, Ki(L-Cysteine) 1.2e-05 ± 4e-06 M
  Acetyl-CoA + L-Serine => O-Acetyl-L-serine + Coenzyme A; tissue epimastigote; inhibited by L-Cysteine; rate law Competitive inhibition; recombinant; pH 8, 25 °C; concentration(L-Cysteine) 0 to 0.0001 M, concentration(L-Serine) 0.01 M, Km(Acetyl-CoA) 0.00092 ± 0.0003 M, concentration(Acetyl-CoA) 6e-05 to 0.0002 M, Ki(L-Cysteine) 1.4e-07 ± 3e-08 M